Insulin-induced gene 2 protein (gene INSIG2, UniProt Q9Y5U4, HMDBP12298); also called INSIG-2

Organism: Homo sapiens
Specific function: Oxysterol-binding protein that mediates feedback control of cholesterol synthesis by controlling both endoplasmic reticulum to Golgi transport of SCAP and degradation of HMGCR (PubMed:12242332, PubMed:16606821, PubMed:32322062). Acts as a negative regulator of cholesterol biosynthesis by mediating the retention of the SCAP-SREBP complex in the endoplasmic reticulum, thereby blocking the processing of sterol regulatory element-binding proteins (SREBPs) SREBF1/SREBP1 and SREBF2/SREBP2 (PubMed:32322062). Binds oxysterol, including 22-hydroxycholesterol, 24-hydroxycholesterol, 25-hydroxycholesterol and 27-hydroxycholesterol, regulating interaction with SCAP and retention of the SCAP-SREBP complex in the endoplasmic reticulum (PubMed:26160948, PubMed:17428920, PubMed:32322062). In presence of oxysterol, interacts with SCAP, retaining the SCAP-SREBP complex in the endoplasmic reticulum, thereby preventing SCAP from escorting SREBF1/SREBP1 and SREBF2/SREBP2 to the Golgi (PubMed:32322062). Sterol deprivation or phosphorylation by PCK1 reduce oxysterol-binding, disrupting the interaction between INSIG2 and SCAP, thereby promoting Golgi transport of the SCAP-SREBP complex, followed by processing and nuclear translocation of SREBF1/SREBP1 and SREBF2/SREBP2 (PubMed:32322062). Also regulates cholesterol synthesis by regulating degradation of HMGCR: initiates the sterol-mediated ubiquitin-mediated endoplasmic reticulum-associated degradation (ERAD) of HMGCR via recruitment of the reductase to the ubiquitin ligase RNF139 (PubMed:16606821, PubMed:22143767).
Domains: INSIG (PF07281)

Gene Ontology
Biological process: cholesterol biosynthetic process; SREBP signaling pathway; sterol biosynthetic process; SREBP-SCAP complex retention in endoplasmic reticulum; cellular response to insulin stimulus
Cellular component: endoplasmic reticulum membrane; SREBP-SCAP-Insig complex; endoplasmic reticulum
Molecular function: oxysterol binding

References
PMID 14702039, PMID 15815621, PMID 15489334, PMID 12242332, PMID 17043353, PMID 16606821, PMID 17428920, PMID 20068067, PMID 26160948, PMID 22143767, PMID 28849786, PMID 29374057, PMID 32322062, PMID 31953408, PMID 23481256